pyruvate fermentation to (R)-acetoin II

Organisms with evidence: Escherichia coli str. K-12 substr. MG1655, Cupriavidus necator H16, Methanococcus aeolicus, Lactococcus lactis subsp. lactis bv. diacetylactis, Klebsiella pneumoniae, Lactococcus lactis, Klebsiella aerogenes, Leuconostoc lactis
Source: MetaCyc

Reactions in order:
1. H+ + 2 pyruvate => (S)-2-acetolactate + CO2 (EC 2.2.1.6; ACETOLACTSYN-RXN)
   enzyme: acetolactate synthase [Escherichia coli], encoded by ilvM (b3769); cofactors: FAD, thiamine diphosphate; inhibited by sulfometuron methyl, glyoxylate; located in cytosol
   enzyme: (S)-2-acetolactate synthase [Ralstonia eutropha], encoded by ilvH (Q0KCU3) + ilvB (Q0KCU4); cofactors: FAD, thiamine diphosphate; inhibited by L-leucine, L-isoleucine, 3-methyl-2-oxobutanoate, (2R)-2,3-dihydroxy-3-methylbutanoate, L-valine
   enzyme: pyruvate:pyruvate acetaldehydetransferase (decarboxylating) [Methanococcus aeolicus], encoded by ilvB (O08353) + ilvN (O08354); cofactors: a flavin, thiamine diphosphate, Mg2+; inhibited by L-isoleucine (competitive), L-valine (competitive)
   enzyme: α-acetolactate synthase [Lactococcus lactis], encoded by als (Q7DAV2)
   enzyme: acetolactate synthase [Escherichia coli], encoded by ilvB (b3671) + ilvN (b3670); cofactors: FAD, thiamine diphosphate, Mg2+; inhibited by L-leucine, 2-oxobutanoate, L-valine; located in cytosol
   enzyme: acetolactate synthase [Escherichia coli], encoded by ilvI (b0077) + ilvH (b0078); cofactors: thiamine diphosphate, FAD, Mg2+; inhibited by L-isoleucine, L-valine, sulfometuron methyl, L-leucine; located in cytosol
   enzyme: acetolactate synthase [Klebsiella pneumoniae], encoded by budB (P27696); cofactors: thiamine diphosphate
   enzyme: acetolactate synthase [Escherichia coli], encoded by ilvG (b4488)
2. H+ + (S)-2-acetolactate => (R)-acetoin + CO2 (EC 4.1.1.5; ACETOLACTATE-DECARBOXYLASE-RXN)
   enzyme: α-acetolactate decarboxylase [Lactococcus lactis], encoded by aldB (LL1228); activated by L-leucine (allosteric), Mn2+ (allosteric), Zn2+ (allosteric), L-isoleucine (allosteric), L-valine (allosteric)
   enzyme: acetolactate decarboxylase [Enterobacter aerogenes], encoded by budA (P05361)
   enzyme: α-acetolactate decarboxylase, gene not recorded (protein α-acetolactate decarboxylase subunit)
   enzyme: acetolactate decarboxylase [Leuconostoc lactis], encoded by aldB

Genes (10): ilvM, ilvH, ilvB, ilvN, als, ilvI, budB, ilvG, aldB, budA

Identifier: PWY-5939
Synonyms: D-acetoin biosynthesis II; pyruvic acid fermentation to (R)-acetoin II
Pathway class: Pyruvate Fermentation to Acetoin
Part of: superpathway of (R,R)-butanediol biosynthesis; superpathway of 2,3-butanediol biosynthesis
Expected taxonomic range: Bacteria
Key reactions: acetolactate decarboxylase
